A lipid-related gene of Mus musculus (LIPID MAPS Proteome Database).

EC Number: 1.14.13.-
Catalytic Activity: 4-nitrophenol + NADPH + O(2) = 4-nitrocatechol + NADP(+) + H(2)O.
Cofactor: Name=heme; Xref=ChEBI:CHEBI:30413; Evidence={ECO:0000250};
Function: Metabolizes several precarcinogens, drugs, and solvents to reactive metabolites. {ECO:0000250}.
Induction: By ethanol and acetone in the liver and by testosterone in the kidney and adrenal tissues.
Similarity: Belongs to the cytochrome P450 family. {ECO:0000305}.
Subcellular Location: Endoplasmic reticulum membrane; Peripheral membrane protein. Microsome membrane; Peripheral membrane protein.
Tissue Specificity: Highest level in the liver and to a lesser extent in the kidney, with a higher level in the male kidney than in the female.
KEGG pathways: Chemical carcinogenesis; Non-alcoholic fatty liver disease (NAFLD)
GO function: heme binding (ISS); iron ion binding (IEA); monooxygenase activity (IDA); oxidoreductase activity, acting on paired donors, with incorporation or reduction of molecular oxygen, NAD(P)H as one donor, and incorporation of one atom of oxygen (IEA); oxidoreductase activity, acting on paired donors, with incorporation or reduction of molecular oxygen, reduced flavin or flavoprotein as one donor, and incorporation of one atom of oxygen (IEA)
GO process: drug metabolic process (IEA); heterocycle metabolic process (IEA); monoterpenoid metabolic process (IEA); response to drug (IEA); response to ethanol (IEA); response to organonitrogen compound (IEA); response to ozone (IEA); steroid metabolic process (IEA); triglyceride metabolic process (IEA)
GO component: Golgi membrane (IEA); endoplasmic reticulum (IDA); intrinsic component of endoplasmic reticulum membrane (IEA); mitochondrion (IEA)
Domains: Cytochrome P450; Cytochrome P450, E-class, group I; Cytochrome P450, E-class, group I, CYP2E-like; Cytochrome P450, conserved site

This is Cyp2e1, cytochrome P450, family 2, subfamily e, polypeptide 1 (Mus musculus).